EC 2.7.1.40, pyruvate kinase (SABIO-RK enzyme)
Other names: ATP:pyruvate 2-O-phosphotransferase; phosphoenolpyruvate kinase; phosphoenol transphosphorylase
Class: Transferases > Transferring phosphorous-containing groups > Phosphotransferases with an alcohol group as acceptor

Reactions measured:
- Pyruvate + ATP <-> Phosphoenolpyruvate + ADP
- Pyruvate + UTP <-> Phosphoenolpyruvate + UDP
- Pyruvate + GTP <-> Phosphoenolpyruvate + GDP
- Pyruvate + CTP <-> Phosphoenolpyruvate + CDP
- Pyruvate + ITP <-> Phosphoenolpyruvate + IDP
- Pyruvate + dATP <-> Phosphoenolpyruvate + dADP
- Pyruvate + dGTP <-> Phosphoenolpyruvate + dGDP
- Pyruvate + NTP <-> Phosphoenolpyruvate + NDP
- ADP + (Z)-3-Bromo-phosphoenolpyruvate <-> ATP + 3-Bromopyruvate
- ADP + (Z)-3-Fluoro-phosphoenolpyruvate <-> ATP + 3-Fluoropyruvate
- ADP + (E)-3-Fluoro-phosphoenolpyruvate <-> ATP + 3-Fluoropyruvate
- ADP + (E)-3-Cyanophosphoenolpyruvate <-> ATP + (E)-3-Cyanopyruvate
- ADP + (E)-Phosphoenol-2-ketobutyrate <-> ATP + 2-Oxobutyrate
- ADP + (Z)-Phosphoenol-2-ketobutyrate <-> ATP + 2-Oxobutyrate
- Phosphoenolpyruvate + 8-Bromoadenosine 5'-diphosphate <-> Pyruvate + 8-Bromoadenosine 5'-triphosphate
- Phosphoenolpyruvate + Adenosine-1-oxide 5'-diphosphate <-> Pyruvate + Adenosine-1-oxide 5'-triphosphate
- Phosphoenolpyruvate + Isoguanosine 5'-diphosphate <-> Pyruvate + Isoguanosine 5'-triphosphate
- Phosphoenolpyruvate + XDP <-> Pyruvate + XTP
- Phosphoenolpyruvate + 1,N6-Ethenoadenosine 5'-diphosphate <-> Pyruvate + 1,N6-Ethenoadenosine 5'-triphosphate
- Phosphoenolpyruvate + Inosine-1-oxide 5'-diphosphate <-> Pyruvate + Inosine-1-oxide 5'-triphosphate
- Phosphoenolpyruvate + dCDP <-> Pyruvate + dCTP
- Phosphoenolpyruvate + Cidofovir monophosphate <-> Pyruvate + Cidofovir diphosphate
- Pyruvate + ATP + H2O <-> Phosphoenolpyruvate + Phosphate + AMP